nystatin biosynthetic gene cluster from Streptomyces albulus (MIBiG BGC0001709)

Organism: Streptomyces albulus (NCBI taxon 1971)
Biosynthetic class: PKS
Locus: MG742725.1, positions 1-119206
Annotation: completeness unknown, quality questionable.

Compounds
nystatin: C47H75NO17, 925.5035 Da; SMILES C[C@H]1/C=C/C=C/CC/C=C/C=C/C=C/C=C/C(CC2C(C(C[C@](O2)(CC(C(CCC(CC(CC(CC(=O)O[C@H]([C@@H]([C@@H]1O)C)C)O)O)O)O)O)O)O)C(=O)O)O[C@@H]3[C@H]([C@H]([C@@H]([C@H](O3)C)O)N)O; bioactivity: antifungal

Genes, in cluster order
nysF (AVX51094.1; 75 aa, - strand): nysF
nysG (AVX51095.1; 606 aa, - strand): nysG. predicted role: transport
nysH (AVX51096.1; 584 aa, - strand): nysH. predicted role: transport
nysDIII (AVX51097.1; 344 aa, + strand): nysDIII. predicted role: biosynthetic, additional; domains RmlD_sub_bind
nysI (AVX51098.1; 9503 aa, + strand): nysI. predicted role: biosynthetic; domain order PKS_Docking_Nterm - PKS_KS(Modular-KS) - PKS_AT - PKS_DH - PKS_KR - ACP - PKS_KS(Modular-KS) - PKS_AT - PKS_KR - ACP - PKS_KS(Modular-KS) - PKS_AT - PKS_KR - ACP - PKS_KS(Modular-KS) - PKS_AT - PKS_KR - PKS_PP - PKS_KS(Modular-KS) - PKS_AT - PKS_KR - ACP - PKS_KS(Modular-KS) - PKS_AT - PKS_KR - PKS_PP - PKS_Docking_Cterm
nysJ (AVX51099.1; 5426 aa, + strand): NysJ. predicted role: biosynthetic; domain order PKS_KS(Modular-KS) - PKS_AT - PKS_DH - PKS_ER - PKS_KR - ACP - PKS_KS(Modular-KS) - PKS_AT - PKS_KR - ACP - PKS_KS(Modular-KS) - PKS_AT - PKS_DH - PKS_KR - PKS_PP - PKS_Docking_Cterm
nysK (AVX51100.1; 2056 aa, + strand): nysK. predicted role: biosynthetic; domain order PKS_Docking_Nterm - PKS_KS(Modular-KS) - PKS_AT - PKS_DH - PKS_KR - PKS_PP - Thioesterase
nysL (AVX51101.1; 394 aa, + strand): nysL. predicted role: biosynthetic, additional; domains p450
nysM (AVX51102.1; 63 aa, - strand): nysM. predicted role: other
nysN (AVX51103.1; 398 aa, - strand): nysN. predicted role: biosynthetic, additional; domains p450
nysDII (AVX51104.1; 352 aa, - strand): nysDII. predicted role: biosynthetic, additional; domain order Aminotran_1_2
nysDI (AVX51105.1; 463 aa, - strand): nysDI. predicted role: biosynthetic, additional
nysA (AVX51106.1; 1376 aa, + strand): nysA. predicted role: biosynthetic; domain order PKS_KS(Modular-KS) - PKS_AT - PKS_DH - PKS_PP - PKS_Docking_Cterm
nysB (AVX51107.1; 3192 aa, + strand): nysB. predicted role: biosynthetic; domain order PKS_Docking_Nterm - PKS_KS(Modular-KS) - PKS_AT - PKS_KR - ACP - PKS_KS(Modular-KS) - PKS_AT - PKS_KR - PKS_PP - PKS_Docking_Cterm
nysC (AVX51108.1; 11079 aa, + strand): nysC. predicted role: biosynthetic; domain order PKS_KS(Modular-KS) - PKS_AT - PKS_DH - PKS_KR - ACP - PKS_KS(Modular-KS) - PKS_AT - PKS_DH - PKS_KR - PKS_PP - PKS_KS(Modular-KS) - PKS_AT - PKS_DH - PKS_ER - PKS_KR - PKS_PP - PKS_KS(Modular-KS) - PKS_AT - PKS_DH - PKS_KR - ACP - PKS_KS(Modular-KS) - PKS_AT - PKS_DH - PKS_KR - ACP - PKS_KS(Modular-KS) - PKS_AT - PKS_DH - PKS_KR - PKS_PP - PKS_Docking_Cterm
nysE (AVX51109.1; 249 aa, + strand): nysE. predicted role: biosynthetic, additional; domain order Thioesterase
nysRI (AVX51110.1; 965 aa, + strand): nysRI. predicted role: regulatory
nysRII (AVX51111.1; 952 aa, + strand): nysRII. predicted role: regulatory
nysRIII (AVX51112.1; 927 aa, + strand): nysRIII. predicted role: regulatory

References: doi:10.3389/fmicb.2018.02550